MNXR146674: Undecaprenyl phosphate exchange

Reaction: Undecaprenyl phosphate [side 1] = Undecaprenyl phosphate [side 2]
Mass and charge balanced. Transport between compartments.

The same reaction in each source database:
- BiGG EX_udcpp_e (Undecaprenyl phosphate exchange): Undecaprenyl phosphate [model boundary] = Undecaprenyl phosphate [extracellular]
- BiGG UDCPPtexi (Undecaprenyl phosphate transport (external to cytoplasm)): Undecaprenyl phosphate [cytosol] = Undecaprenyl phosphate [extracellular]
- BiGG UDCPPtppi (Undecaprenyl phosphate transport (cytoplasm to periplasm)): Undecaprenyl phosphate [cytosol] = Undecaprenyl phosphate [periplasm]
- BiGG UDCPPtppw (Undecaprenyl phosphate transport (cell wall to periplasm)): Undecaprenyl phosphate [cytosol] = Undecaprenyl phosphate [w]
